MNXR186341: reaction in the MetaNetX namespace

Reaction: flavonoid (MNXM11588) + Reduced flavin (MNXM728242) + O2 (MNXM735438) = Flavin (MNXM729101) + H2O (WATER)
Not balanced or not checked.
Compounds:
- flavonoid (MNXM11588; chebi:47916)
- Reduced flavin (MNXM728242; seedM:cpd21035), C12H11N4O2*, charge 0, SMILES [*]N1C2=CC(C)=C(C)C=C2NC2C(=O)NC(=O)N=C21
- O2 (MNXM735438; chebi:15379), O2, charge 0, SMILES O=O
- Flavin (MNXM729101; seedM:cpd11630), C12H9N4O2*, charge 0, SMILES [*]N1C2=CC(C)=C(C)C=C2N=C2C(=O)NC(=O)N=C21
- H2O (WATER; mnx:WATER), H2O, charge 0, SMILES [H]O[H]

The same reaction in each source database:
- ModelSEED rxn45510: O2 + Reduced flavin + Flavonoids = H2O + Flavin
